Pathway figure: CRISPR-Cas9 delivery
Paper: DNA repair pathway choices in CRISPR-Cas9 mediated genome editing. Chaoyou Xue, et al. Trends Genet. ;37(7):639-656. PMC8187289, F1
Possible Homo sapiens genes, matched automatically to the figure's text: TLR7, TLR8, TLR9, PAM, AIM2
Possible Mus musculus genes, matched automatically to the figure's text: Tlr7, Tlr8, Tlr9, Pam, Aim2, Ifna

Caption: (A) Mechanism of CRISPR-Cas9 genome editing. A sgRNA/tracrRNA-crRNA associates with the Cas9 endonuclease to form the Cas9-gRNA complex. The gRNA guides Cas9 to its target site of the genomic DNA by recognizing the protospacer-adjacent motif (PAM). When Cas9 binds to the correct dsDNA target, its HNH and RuvC nuclease domains cleave the DNA to yield either blunt or staggered ends. Genome editing is achieved during the repair of the resulting DSB, resulting in precise mutations, gene deletions, or sequence insertions. (B) Cas9 can be delivered in three forms. First, introducing Cas9-gRNA ribonucleoprotein (RNP) complex and DNA templates directly through nanoparticles, electroporation, or microinjection. Second, delivering a plasmid DNA or viral vector for Cas9 and gRNA production in situ. Third, delivering separate gRNA together with mRNA for Cas9 protein expression inside the cell. With the exception of microinjection, during which Cas9 components can be directly injected into the nucleus, other delivery methods release Cas9 components into the cytosol. DNA sensing receptors in endosome or cytosol, including the Toll-like receptor 9 (TLR9), melanoma 2 (AIM2) and cyclic GFP-AMP synthase-STING (cGAS-STING), drive cell immune responses to foreign DNA. mRNA can also be recognized by TLR7 and TLR8 in endosome causing mRNA degradation and type I interferon α (IFN-α)-mediated immune response. Cas9 in the cytosol can be directed into nucleus through nuclear localization sequence; how plasmid DNA, viral DNA and DNA templates enter the nucleus is unknown.
